Organism: Escherichia coli K-12

Function
Involved in polysaccharide biosynthetic process. Specific function unknown.

Transport
Undecaprenyl N-acetyl-glucosaminyl-N-acetyl-mannosaminuronate-4-acetamido-4,6-dideoxy-D-galactose pyrophosphate: Cytosol => Periplasmic Space; transporter in Inner Membrane

Enzyme or complex: lipid III flippase (Protein wzxE, wzxE, UniProt P0AAA7)